# phage terminase small subunit
KEGG ortholog K07474
Symbol: xtmA

Functional classification:
KEGG Orthology (KO) > Not Included in Pathway or Brite > Unclassified: genetic information processing > Replication and repair

Genes in model organisms:
Bacillus subtilis subsp. subtilis 168: xtmA

Cross-references:
COG: COG3728
